Organism: Homo sapiens

Regulation collected from pathway and interaction resources:
1. hsa-miR-9 targets the mRNA of [this gene product] [miRTarBase; PMID 20362537]
2. Binding partners, no direction known: ATP5F1C [HPRD, SPIKE; PMID 16169070]; CHMP3 [HINT, HPRD, Lit-BM-17; PMID 16730941, 23051622]; CHMP4B [HINT, Lit-BM-17; PMID 23051622, 26496610]; TRAF2 [HPRD, SPIKE; PMID 16189514, 16713569]; VPS4B [DIP, HINT; PMID 17928862]

Intercellular roles and location: intracellular

Target: CHMP2B
Identifier: Q9UQN3
Protein name: Charged multivesicular body protein 2b